Pathway figure: H2O2 sensing and signaling in C. elegans I2 and PHA neurons based on this and on previous work
Paper: Distinct mechanisms underlie H2O2 sensing in C. elegans head and tail. Sophie Quintin, et al. PLoS One. 2022;17(9):e0274226. PMC9521893, F5
Possible Caenorhabditis elegans genes, matched automatically to the figure's text: unc-36, unc-2, gur-3, avr-15, prdx-2, lite-1, osm-9, ocr-2, pmk-1

Caption: (A-B) Hypothetical model of H2O2-induced neuronal activation, based on our data and on previous studies. Schematic drawing of a presynaptic button in I2 (A) and PHA (B) neurons, illustrating the presumptive H2O2-PRDX-2-mediated neuronal activation in both cases (modelled in ). High doses of H2O2 (1mM) are sensed by both neurons, but only PHA neurons respond to 10μM H2O2, as illustrated in red. In this model, H2O2 would freely diffuse through the neuron plasma membrane and oxidize PRDX-2, presumably leading to LITE-1 or GUR-3 activation. Receptor activation is likely relayed by cGMP signaling, resulting in the opening of voltage-gated calcium channels (in grey) and neurotransmitter release (glutamate in both cases), triggering an adapted response. In PHA neurons, the PMK-1/p38MAPK pathway is additionally required to promote neuronal response to micromolar doses of H2O2, potentially through OSM-9 phosphorylation, as observed in ASH neurons []. See for further details and bibliographic references.
